# reticulocyte-binding protein
KEGG ortholog K13849
Symbol: RBP

Pathways:
Malaria (map05144)

References:
Galinski MR et al. A reticulocyte-binding protein complex of Plasmodium vivax merozoites. Cell 69:1213-26 (1992) PMID:1617731
Triglia T et al. Identification of proteins from Plasmodium falciparum that are homologous to reticulocyte binding proteins in Plasmodium vivax. Infect Immun 69:1084-92 (2001) doi:10.1128/IAI.69.2.1084-1092.2001
Khan SM et al. The 235 kDa rhoptry protein of Plasmodium (yoelii) yoelii: function at the junction. Mol Biochem Parasitol 117:1-10 (2001) doi:10.1016/S0166-6851(01)00333-4
